glutamate-5-semialdehyde dehydrogenase
Rhea reaction RHEA:19541 (part 2 of 3)

- Escherichia coli O17:K52:H18 (strain UMN026 / ExPEC): proA, Gamma-glutamyl phosphate reductase (B7N8H4; by sequence model)
- Escherichia coli O1:K1 / APEC: proA, Gamma-glutamyl phosphate reductase (A1A7V4; by sequence model)
- Escherichia coli O45:K1 (strain S88 / ExPEC): proA, Gamma-glutamyl phosphate reductase (B7MC93; by sequence model)
- Escherichia coli O6:H1 (strain CFT073 / ATCC 700928 / UPEC): proA, Gamma-glutamyl phosphate reductase (Q8FKM3; by sequence model)
- Escherichia coli O6:K15:H31 (strain 536 / UPEC): proA, Gamma-glutamyl phosphate reductase (Q0TL73; by sequence model)
- Escherichia coli O7:K1 (strain IAI39 / ExPEC): proA, Gamma-glutamyl phosphate reductase (B7NK82; by sequence model)
- Escherichia coli O8 (strain IAI1): proA, Gamma-glutamyl phosphate reductase (B7M272; by sequence model)
- Escherichia coli O81 (strain ED1a): proA, Gamma-glutamyl phosphate reductase (B7MQ79; by sequence model)
- Escherichia coli O9:H4 (strain HS): proA, Gamma-glutamyl phosphate reductase (A7ZWK6; by sequence model)
- Escherichia fergusonii (strain ATCC 35469 / DSM 13698 / CCUG 18766 / IAM 14443 / JCM 21226 / LMG 7866 / NBRC 102419 / NCTC 12128 / CDC 0568-73): proA, Gamma-glutamyl phosphate reductase (B7LNF7; by sequence model)
- Francisella philomiragia subsp. philomiragia (strain ATCC 25017 / CCUG 19701 / FSC 153 / O#319-036): proA, Gamma-glutamyl phosphate reductase (B0U111; by sequence model)
- Frankia casuarinae (strain DSM 45818 / CECT 9043 / HFP020203 / CcI3): proA, Gamma-glutamyl phosphate reductase (Q2JDN7; by sequence model)
- Geobacillus kaustophilus (strain HTA426): proA, Gamma-glutamyl phosphate reductase (Q5KYA2; by sequence model)
- Geobacillus sp. (strain WCH70): proA, Gamma-glutamyl phosphate reductase (C5D2V2; by sequence model)
- Geobacillus thermodenitrificans (strain NG80-2): proA, Gamma-glutamyl phosphate reductase (A4IPN4; by sequence model)
- Geobacter metallireducens (strain ATCC 53774 / DSM 7210 / GS-15): proA, Gamma-glutamyl phosphate reductase (Q39QR2; by sequence model)
- Geobacter sp. (strain M21): proA, Gamma-glutamyl phosphate reductase (C6E7L9; by sequence model)
- Geobacter sulfurreducens (strain ATCC 51573 / DSM 12127 / PCA): proA, Gamma-glutamyl phosphate reductase (Q747Q4; by sequence model)
- Geotalea daltonii (strain DSM 22248 / JCM 15807 / FRC-32) (Geobacter daltonii): proA, Gamma-glutamyl phosphate reductase (B9M0D6; by sequence model)
- Geotalea uraniireducens (strain Rf4) (Geobacter uraniireducens): proA, Gamma-glutamyl phosphate reductase (A5G906; by sequence model)
- Gillisella ampelina (strain ATCC BAA-846 / DSM 112012 / S4) (Agrobacterium vitis): proA, Gamma-glutamyl phosphate reductase (B9JUH7; by sequence model)
- Glaesserella parasuis serovar 5 (strain SH0165) (Haemophilus parasuis): proA, Gamma-glutamyl phosphate reductase (B8F6K8; by sequence model)
- Gloeobacter violaceus (strain ATCC 29082 / PCC 7421): proA, Gamma-glutamyl phosphate reductase (Q7NEF6; by sequence model)
- Gluconobacter oxydans (strain 621H) (Gluconobacter suboxydans): proA, Gamma-glutamyl phosphate reductase (Q5FRT2; by sequence model)
- Haemophilus influenzae (strain 86-028NP): proA, Gamma-glutamyl phosphate reductase (Q4QJW6; by sequence model)
- Haemophilus influenzae (strain ATCC 51907 / DSM 11121 / KW20 / Rd): proA, Gamma-glutamyl phosphate reductase (P45121; by sequence model)
- Haemophilus influenzae (strain PittEE): proA, Gamma-glutamyl phosphate reductase (A5UBQ2; by sequence model)
- Haemophilus influenzae (strain PittGG): proA, Gamma-glutamyl phosphate reductase (A5UF66; by sequence model)
- Hahella chejuensis (strain KCTC 2396): proA, Gamma-glutamyl phosphate reductase (Q2SA27; by sequence model)
- Halalkalibacterium halodurans (strain ATCC BAA-125 / DSM 18197 / FERM 7344 / JCM 9153 / C-125) (Bacillus halodurans): proA, Gamma-glutamyl phosphate reductase (Q9KCR5; by sequence model)
- Haloquadratum walsbyi (strain DSM 16790 / HBSQ001): proA, Gamma-glutamyl phosphate reductase (Q18J39; by sequence model)
- Halorhodospira halophila (strain DSM 244 / SL1) (Ectothiorhodospira halophila (strain DSM 244 / SL1)): proA, Gamma-glutamyl phosphate reductase (A1WYZ4; by sequence model)
- Halothermothrix orenii (strain H 168 / OCM 544 / DSM 9562): proA, Gamma-glutamyl phosphate reductase (B8D0Y6; by sequence model)
- Helicobacter hepaticus (strain ATCC 51449 / 3B1): proA, Gamma-glutamyl phosphate reductase (Q7VI05; by sequence model)
- Heliobacterium modesticaldum (strain ATCC 51547 / Ice1): proA, Gamma-glutamyl phosphate reductase (B0TBV8; by sequence model)
- Herminiimonas arsenicoxydans: proA, Gamma-glutamyl phosphate reductase (A4G8E9; by sequence model)
- Histophilus somni (strain 129Pt) (Haemophilus somnus): proA, Gamma-glutamyl phosphate reductase (Q0I2E5; by sequence model)
- Histophilus somni (strain 2336) (Haemophilus somnus): proA, Gamma-glutamyl phosphate reductase (B0USH2; by sequence model)
- Hydrogenobaculum sp. (strain Y04AAS1): proA, Gamma-glutamyl phosphate reductase (B4U8A0; by sequence model)
- Hydrogenovibrio crunogenus (strain DSM 25203 / XCL-2) (Thiomicrospira crunogena): proA, Gamma-glutamyl phosphate reductase (Q31IE5; by sequence model)
- Hyphomonas neptunium (strain ATCC 15444): proA, Gamma-glutamyl phosphate reductase (Q0BWP1; by sequence model)
- Idiomarina loihiensis (strain ATCC BAA-735 / DSM 15497 / L2-TR): proA, Gamma-glutamyl phosphate reductase (Q5QY68; by sequence model)
- Jannaschia sp. (strain CCS1): proA, Gamma-glutamyl phosphate reductase (Q28Q10; by sequence model)
- Janthinobacterium sp. (strain Marseille) (Minibacterium massiliensis): proA, Gamma-glutamyl phosphate reductase (A6T242; by sequence model)
- Kineococcus radiotolerans (strain ATCC BAA-149 / DSM 14245 / SRS30216): proA, Gamma-glutamyl phosphate reductase (A6WDM6; by sequence model)
- Klebsiella pneumoniae subsp. pneumoniae (strain ATCC 700721 / MGH 78578): proA, Gamma-glutamyl phosphate reductase (A6T561; by sequence model)
- Klebsiella variicola (strain 342) (Klebsiella pneumoniae): proA, Gamma-glutamyl phosphate reductase (B5Y169; by sequence model)
- Koribacter versatilis (strain Ellin345): proA, Gamma-glutamyl phosphate reductase (Q1IS80; by sequence model)
- Kosmotoga olearia (strain ATCC BAA-1733 / DSM 21960 / TBF 19.5.1): proA, Gamma-glutamyl phosphate reductase (C5CE09; by sequence model)
- Lachnoclostridium phytofermentans (strain ATCC 700394 / DSM 18823 / ISDg) (Clostridium phytofermentans): proA, Gamma-glutamyl phosphate reductase (A9KMV0; by sequence model)
- Lachnospira eligens (strain ATCC 27750 / DSM 3376 / VPI C15-48 / C15-B4) (Eubacterium eligens): proA, Gamma-glutamyl phosphate reductase (C4Z075; by sequence model)
- Lacticaseibacillus casei (strain BL23) (Lactobacillus casei): proA, Gamma-glutamyl phosphate reductase (B3WA82; by sequence model)
- Lacticaseibacillus paracasei (strain ATCC 334 / BCRC 17002 / CCUG 31169 / CIP 107868 / KCTC 3260 / NRRL B-441) (Lactobacillus paracasei): proA, Gamma-glutamyl phosphate reductase (Q035M3; by sequence model)
- Lactiplantibacillus plantarum (strain ATCC BAA-793 / NCIMB 8826 / WCFS1) (Lactobacillus plantarum): proA, Gamma-glutamyl phosphate reductase (Q890J4; by sequence model)
- Lactococcus lactis subsp. cremoris (strain MG1363): proA, Gamma-glutamyl phosphate reductase (A2RJM8; by sequence model)
- Lactococcus lactis subsp. cremoris (strain SK11): proA, Gamma-glutamyl phosphate reductase (Q02XW0; by sequence model)
- Lactococcus lactis subsp. lactis (strain IL1403) (Streptococcus lactis): proA, Gamma-glutamyl phosphate reductase (Q9CF73; by sequence model)
- Laribacter hongkongensis (strain HLHK9): proA, Gamma-glutamyl phosphate reductase (C1D6E4; by sequence model)
- Legionella pneumophila (strain Corby): proA, Gamma-glutamyl phosphate reductase (A5ICA4; by sequence model)
- Legionella pneumophila (strain Lens): proA, Gamma-glutamyl phosphate reductase (Q5WWN7; by sequence model)
- Legionella pneumophila (strain Paris): proA, Gamma-glutamyl phosphate reductase (Q5X4U9; by sequence model)
- Legionella pneumophila subsp. pneumophila (strain Philadelphia 1 / ATCC 33152 / DSM 7513): proA, Gamma-glutamyl phosphate reductase (Q5ZV33; by sequence model)
- Leifsonia xyli subsp. xyli (strain CTCB07): proA, Gamma-glutamyl phosphate reductase (Q6AFX9; by sequence model)
- Leptospira biflexa serovar Patoc (strain Patoc 1 / ATCC 23582 / Paris): proA, Gamma-glutamyl phosphate reductase (B0SRT9; by sequence model)
- Leptospira biflexa serovar Patoc (strain Patoc 1 / Ames): proA, Gamma-glutamyl phosphate reductase (B0S9A5; by sequence model)
- Leptospira borgpetersenii serovar Hardjo-bovis (strain JB197): proA, Gamma-glutamyl phosphate reductase (Q04Q92; by sequence model)
- Leptospira borgpetersenii serovar Hardjo-bovis (strain L550): proA, Gamma-glutamyl phosphate reductase (Q054P8; by sequence model)
- Leptospira interrogans serogroup Icterohaemorrhagiae serovar Lai (strain 56601): proA, Gamma-glutamyl phosphate reductase (P94872; by sequence model)
- Leptospira interrogans serogroup Icterohaemorrhagiae serovar copenhageni (strain Fiocruz L1-130): proA, Gamma-glutamyl phosphate reductase (Q72NQ9; by sequence model)
- Leuconostoc citreum (strain KM20): proA, Gamma-glutamyl phosphate reductase (B1MX68; by sequence model)
- Leuconostoc mesenteroides subsp. mesenteroides (strain ATCC 8293 / DSM 20343 / BCRC 11652 / CCM 1803 / JCM 6124 / NCDO 523 / NBRC 100496 / NCIMB 8023 / NCTC 12954 / NRRL B-1118 / 37Y): proA, Gamma-glutamyl phosphate reductase (Q03ZF1; by sequence model)
- Ligilactobacillus salivarius (strain UCC118) (Lactobacillus salivarius): proA, Gamma-glutamyl phosphate reductase (Q1WRR6; by sequence model)
- Limosilactobacillus reuteri (strain DSM 20016) (Lactobacillus reuteri): proA, Gamma-glutamyl phosphate reductase (A5VIE0; by sequence model)
- Limosilactobacillus reuteri subsp. reuteri (strain JCM 1112) (Lactobacillus reuteri): proA, Gamma-glutamyl phosphate reductase (B2G5W8; by sequence model)
- Listeria innocua serovar 6a (strain ATCC BAA-680 / CLIP 11262): proA, Gamma-glutamyl phosphate reductase (Q92CE5; by sequence model)
- Listeria monocytogenes serotype 4a (strain HCC23): proA, Gamma-glutamyl phosphate reductase (B8DHP3; by sequence model)
- Listeria monocytogenes serotype 4b (strain CLIP80459): proA, Gamma-glutamyl phosphate reductase (C1L2G7; by sequence model)
- Listeria monocytogenes serotype 4b (strain F2365): proA, Gamma-glutamyl phosphate reductase (Q720G3; by sequence model)
- Listeria monocytogenes serovar 1/2a (strain ATCC BAA-679 / EGD-e): proA, Gamma-glutamyl phosphate reductase (Q93Q55; by sequence model)
- Listeria welshimeri serovar 6b (strain ATCC 35897 / DSM 20650 / CCUG 15529 / CIP 8149 / NCTC 11857 / SLCC 5334 / V8): proA, Gamma-glutamyl phosphate reductase (A0AI64; by sequence model)
- Magnetococcus marinus (strain ATCC BAA-1437 / JCM 17883 / MC-1): proA, Gamma-glutamyl phosphate reductase (A0LCZ1; by sequence model)
- Mannheimia succiniciproducens (strain KCTC 0769BP / MBEL55E): proA, Gamma-glutamyl phosphate reductase (Q65S49; by sequence model)
- Maricaulis maris (strain MCS10) (Caulobacter maris): proA, Gamma-glutamyl phosphate reductase (Q0AL88; by sequence model)
- Maridesulfovibrio salexigens (strain ATCC 14822 / DSM 2638 / NCIMB 8403 / VKM B-1763) (Desulfovibrio salexigens): proA, Gamma-glutamyl phosphate reductase (C6BSC1; by sequence model)
- Marinobacter nauticus (strain ATCC 700491 / DSM 11845 / VT8) (Marinobacter aquaeolei): proA, Gamma-glutamyl phosphate reductase (A1U3C3; by sequence model)
- Marinomonas sp. (strain MWYL1): proA, Gamma-glutamyl phosphate reductase (A6VZ85; by sequence model)
- Meiothermus ruber: proA, Gamma-glutamyl phosphate reductase (O86053; by sequence model)
- Mesembryanthemum crystallinum (Common ice plant) (Cryophytum crystallinum): P5CS, Delta-1-pyrroline-5-carboxylate synthase (O65361)
- Mesorhizobium japonicum (strain LMG 29417 / CECT 9101 / MAFF 303099) (Mesorhizobium loti (strain MAFF 303099)): proA, Gamma-glutamyl phosphate reductase (Q98EZ5; by sequence model)
- Methanococcoides burtonii (strain DSM 6242 / NBRC 107633 / OCM 468 / ACE-M): proA, Gamma-glutamyl phosphate reductase (Q12TF9; by sequence model)
- Methanosarcina acetivorans (strain ATCC 35395 / DSM 2834 / JCM 12185 / C2A): proA, Gamma-glutamyl phosphate reductase (Q9HHA1; by sequence model)
- Methanosarcina barkeri (strain Fusaro / DSM 804): proA, Gamma-glutamyl phosphate reductase (Q46F78; by sequence model)
- Methanosarcina mazei (strain ATCC BAA-159 / DSM 3647 / Goe1 / Go1 / JCM 11833 / OCM 88) (Methanosarcina frisia): proA, Gamma-glutamyl phosphate reductase (Q8PYP2; by sequence model)
- Methylibium petroleiphilum (strain ATCC BAA-1232 / LMG 22953 / PM1): proA, Gamma-glutamyl phosphate reductase (A2SCE2; by sequence model)
- Methylobacillus flagellatus (strain ATCC 51484 / DSM 6875 / VKM B-1610 / KT): proA, Gamma-glutamyl phosphate reductase (Q1GZB2; by sequence model)
- Methylobacterium nodulans (strain LMG 21967 / CNCM I-2342 / ORS 2060): proA, Gamma-glutamyl phosphate reductase (B8IEM1; by sequence model)
- Methylobacterium radiotolerans (strain ATCC 27329 / DSM 1819 / JCM 2831 / NBRC 15690 / NCIMB 10815 / 0-1): proA, Gamma-glutamyl phosphate reductase (B1M695; by sequence model)
- Methylobacterium sp. (strain 4-46): proA, Gamma-glutamyl phosphate reductase (B0UMS9; by sequence model)
- Methylocella silvestris (strain DSM 15510 / CIP 108128 / LMG 27833 / NCIMB 13906 / BL2): proA, Gamma-glutamyl phosphate reductase (B8EQH0; by sequence model)
- Methylococcus capsulatus (strain ATCC 33009 / NCIMB 11132 / Bath): proA, Gamma-glutamyl phosphate reductase (Q606Y1; by sequence model)
- Methylorubrum extorquens (strain CM4 / NCIMB 13688) (Methylobacterium extorquens): proA, Gamma-glutamyl phosphate reductase (B7KS47; by sequence model)
- Methylorubrum extorquens (strain PA1) (Methylobacterium extorquens): proA, Gamma-glutamyl phosphate reductase (A9W6Q2; by sequence model)
- Methylorubrum populi (strain ATCC BAA-705 / NCIMB 13946 / BJ001) (Methylobacterium populi): proA, Gamma-glutamyl phosphate reductase (B1ZFJ0; by sequence model)
- Microcystis aeruginosa (strain NIES-843 / IAM M-2473): proA, Gamma-glutamyl phosphate reductase (B0JWW5; by sequence model)
- Moorella thermoacetica (strain ATCC 39073 / JCM 9320): proA, Gamma-glutamyl phosphate reductase (Q2RKZ6; by sequence model)
- Mus musculus (Mouse): Aldh18a1, Delta-1-pyrroline-5-carboxylate synthase (Q9Z110; by similarity)
- Mycobacterium bovis (strain ATCC BAA-935 / AF2122/97): proA, Gamma-glutamyl phosphate reductase (P65789; by sequence model)
- Mycobacterium bovis (strain BCG / Pasteur 1173P2): proA, Gamma-glutamyl phosphate reductase (A1KLC0; by sequence model)
- Mycobacterium bovis (strain BCG / Tokyo 172 / ATCC 35737 / TMC 1019): proA, Gamma-glutamyl phosphate reductase (C1AQZ3; by sequence model)
- Mycobacterium leprae (strain Br4923): proA, Gamma-glutamyl phosphate reductase (B8ZRN0; by sequence model)
- Mycobacterium leprae (strain TN): proA, Gamma-glutamyl phosphate reductase (Q9CBZ7; by sequence model)
- Mycobacterium marinum (strain ATCC BAA-535 / M): proA, Gamma-glutamyl phosphate reductase (B2HME9; by sequence model)
- Mycobacterium sp. (strain JLS): proA, Gamma-glutamyl phosphate reductase (A3Q2E3; by sequence model)
- Mycobacterium sp. (strain KMS): proA, Gamma-glutamyl phosphate reductase (A1UIZ7; by sequence model)
- Mycobacterium sp. (strain MCS): proA, Gamma-glutamyl phosphate reductase (Q1B639; by sequence model)
- Mycobacterium tuberculosis (strain ATCC 25177 / H37Ra): proA, Gamma-glutamyl phosphate reductase (A5U5C2; by sequence model)
- Mycobacterium tuberculosis (strain ATCC 25618 / H37Rv): proA, Gamma-glutamyl phosphate reductase (P9WHV1; by sequence model)
- Mycobacterium tuberculosis (strain CDC 1551 / Oshkosh): proA, Gamma-glutamyl phosphate reductase (P9WHV0; by sequence model)
- Mycobacterium ulcerans (strain Agy99): proA, Gamma-glutamyl phosphate reductase (A0PU04; by sequence model)
- Mycolicibacterium gilvum (strain PYR-GCK) (Mycobacterium gilvum (strain PYR-GCK)): proA, Gamma-glutamyl phosphate reductase (A4T2I0; by sequence model)
- Mycolicibacterium paratuberculosis (strain ATCC BAA-968 / K-10) (Mycobacterium paratuberculosis): proA, Gamma-glutamyl phosphate reductase (Q73XR2; by sequence model)
- Mycolicibacterium smegmatis (strain ATCC 700084 / mc(2)155) (Mycobacterium smegmatis): proA, Gamma-glutamyl phosphate reductase (A0R115; by sequence model)
- Mycolicibacterium vanbaalenii (strain DSM 7251 / JCM 13017 / BCRC 16820 / KCTC 9966 / NRRL B-24157 / PYR-1) (Mycobacterium vanbaalenii): proA, Gamma-glutamyl phosphate reductase (A1TC11; by sequence model)
- Natronomonas pharaonis (strain ATCC 35678 / DSM 2160 / CIP 103997 / JCM 8858 / NBRC 14720 / NCIMB 2260 / Gabara) (Halobacterium pharaonis): proA, Gamma-glutamyl phosphate reductase (Q3IP72; by sequence model)
- Nautilia profundicola (strain ATCC BAA-1463 / DSM 18972 / AmH): proA, Gamma-glutamyl phosphate reductase (B9L9A2; by sequence model)
- Neisseria gonorrhoeae (strain ATCC 700825 / FA 1090): proA, Gamma-glutamyl phosphate reductase (Q5F8D3; by sequence model)
- Neisseria gonorrhoeae (strain NCCP11945): proA, Gamma-glutamyl phosphate reductase (B4RLE6; by sequence model)
- Neisseria meningitidis serogroup A / serotype 4A (strain DSM 15465 / Z2491): proA, Gamma-glutamyl phosphate reductase (Q9JUK8; by sequence model)
- Neisseria meningitidis serogroup B (strain ATCC BAA-335 / MC58): proA, Gamma-glutamyl phosphate reductase (Q9JZG3; by sequence model)
- Neisseria meningitidis serogroup C (strain 053442): proA, Gamma-glutamyl phosphate reductase (A9LYY9; by sequence model)
- Neisseria meningitidis serogroup C / serotype 2a (strain ATCC 700532 / DSM 15464 / FAM18): proA, Gamma-glutamyl phosphate reductase (A1KTV4; by sequence model)
- Nitratidesulfovibrio vulgaris (strain ATCC 29579 / DSM 644 / CCUG 34227 / NCIMB 8303 / VKM B-1760 / Hildenborough) (Desulfovibrio vulgaris): proA, Gamma-glutamyl phosphate reductase (Q72AN9; by sequence model)
- Nitratidesulfovibrio vulgaris (strain DP4) (Desulfovibrio vulgaris): proA, Gamma-glutamyl phosphate reductase (A1VCR9; by sequence model)
- Nitratiruptor sp. (strain SB155-2): proA, Gamma-glutamyl phosphate reductase (A6Q3B4; by sequence model)
- Nitrobacter hamburgensis (strain DSM 10229 / NCIMB 13809 / X14): proA, Gamma-glutamyl phosphate reductase (Q1QQT7; by sequence model)
- Nitrobacter winogradskyi (strain ATCC 25391 / DSM 10237 / CIP 104748 / NCIMB 11846 / Nb-255): proA, Gamma-glutamyl phosphate reductase (Q3SVI0; by sequence model)
- Nitrosococcus oceani (strain ATCC 19707 / BCRC 17464 / JCM 30415 / NCIMB 11848 / C-107): proA, Gamma-glutamyl phosphate reductase (Q3J7T1; by sequence model)
- Nitrosomonas europaea (strain ATCC 19718 / CIP 103999 / KCTC 2705 / NBRC 14298): proA, Gamma-glutamyl phosphate reductase (Q820I7; by sequence model)
- Nitrosomonas eutropha (strain DSM 101675 / C91 / Nm57): proA, Gamma-glutamyl phosphate reductase (Q0AEA6; by sequence model)
- Nitrosospira multiformis (strain ATCC 25196 / NCIMB 11849 / C 71): proA, Gamma-glutamyl phosphate reductase (Q2YBP9; by sequence model)
- Nocardia farcinica (strain IFM 10152): proA, Gamma-glutamyl phosphate reductase (Q5Z025; by sequence model)
- Nocardioides sp. (strain ATCC BAA-499 / JS614): proA, Gamma-glutamyl phosphate reductase (A1SHP5; by sequence model)
- Nostoc punctiforme (strain ATCC 29133 / PCC 73102): proA, Gamma-glutamyl phosphate reductase (B2IZ89; by sequence model)
- Nostoc sp. (strain PCC 7120 / SAG 25.82 / UTEX 2576): proA, Gamma-glutamyl phosphate reductase (Q8YV15; by sequence model)
- Novosphingobium aromaticivorans (strain ATCC 700278 / DSM 12444 / CCUG 56034 / CIP 105152 / NBRC 16084 / F199): proA, Gamma-glutamyl phosphate reductase (Q2GCB4; by sequence model)
- Oceanobacillus iheyensis (strain DSM 14371 / CIP 107618 / JCM 11309 / KCTC 3954 / HTE831): proA, Gamma-glutamyl phosphate reductase (Q8CUQ4; by sequence model)
- Oenococcus oeni (strain ATCC BAA-331 / PSU-1): proA, Gamma-glutamyl phosphate reductase (Q04FB2; by sequence model)
- Oleidesulfovibrio alaskensis (strain ATCC BAA-1058 / DSM 17464 / G20) (Desulfovibrio alaskensis): proA, Gamma-glutamyl phosphate reductase (Q311G6; by sequence model)
- Opitutus terrae (strain DSM 11246 / JCM 15787 / PB90-1): proA, Gamma-glutamyl phosphate reductase (B1ZMC1; by sequence model)
- Oryza sativa subsp. japonica (Rice): P5CS1, Delta-1-pyrroline-5-carboxylate synthase 1 (O04226); P5CS2, Delta-1-pyrroline-5-carboxylate synthase 2 (Q941T1)
- Parabacteroides distasonis (strain ATCC 8503 / DSM 20701 / CIP 104284 / JCM 5825 / NCTC 11152): proA, Gamma-glutamyl phosphate reductase (A6LE74; by sequence model)
- Paraburkholderia phymatum (strain DSM 17167 / CIP 108236 / LMG 21445 / STM815) (Burkholderia phymatum): proA, Gamma-glutamyl phosphate reductase (B2JGX3; by sequence model)
- Paraburkholderia phytofirmans (strain DSM 17436 / LMG 22146 / PsJN) (Burkholderia phytofirmans): proA, Gamma-glutamyl phosphate reductase (B2SYN3; by sequence model)
- Paraburkholderia xenovorans (strain LB400): proA, Gamma-glutamyl phosphate reductase (Q13U85; by sequence model)
- Paracidovorax citrulli (strain AAC00-1) (Acidovorax citrulli): proA, Gamma-glutamyl phosphate reductase (A1TVU4; by sequence model)
- Paracoccus denitrificans (strain Pd 1222): proA, Gamma-glutamyl phosphate reductase (A1BAM3; by sequence model)
- Parafrankia sp. (strain EAN1pec): proA, Gamma-glutamyl phosphate reductase (A8L1V4; by sequence model)
- Paramagnetospirillum magneticum (strain ATCC 700264 / AMB-1) (Magnetospirillum magneticum): proA, Gamma-glutamyl phosphate reductase (Q2VZT9; by sequence model)
- Parasynechococcus marenigrum (strain WH8102): proA, Gamma-glutamyl phosphate reductase (Q7U654; by sequence model)
- Parvibaculum lavamentivorans (strain DS-1 / DSM 13023 / NCIMB 13966): proA, Gamma-glutamyl phosphate reductase (A7HT65; by sequence model)
- Pasteurella multocida (strain Pm70): proA, Gamma-glutamyl phosphate reductase (Q9CM98; by sequence model)
- Pectobacterium atrosepticum (strain SCRI 1043 / ATCC BAA-672) (Erwinia carotovora subsp. atroseptica): proA, Gamma-glutamyl phosphate reductase (Q6D1I4; by sequence model)
- Pectobacterium carotovorum subsp. carotovorum (strain PC1): proA, Gamma-glutamyl phosphate reductase (C6DCX4; by sequence model)
- Pelobacter propionicus (strain DSM 2379 / NBRC 103807 / OttBd1): proA, Gamma-glutamyl phosphate reductase (A1AUT0; by sequence model)
- Pelodictyon phaeoclathratiforme (strain DSM 5477 / BU-1): proA, Gamma-glutamyl phosphate reductase (B4SG68; by sequence model)
- Pelotomaculum thermopropionicum (strain DSM 13744 / JCM 10971 / SI): proA, Gamma-glutamyl phosphate reductase (A5CZ28; by sequence model)
- Persephonella marina (strain DSM 14350 / EX-H1): proA, Gamma-glutamyl phosphate reductase (C0QS00; by sequence model)
- Petrotoga mobilis (strain DSM 10674 / SJ95): proA, Gamma-glutamyl phosphate reductase (A9BJ18; by sequence model)
- Phocaeicola vulgatus (strain ATCC 8482 / DSM 1447 / JCM 5826 / CCUG 4940 / NBRC 14291 / NCTC 11154) (Bacteroides vulgatus): proA, Gamma-glutamyl phosphate reductase (A6KXU8; by sequence model)
- Photobacterium profundum (strain SS9): proA, Gamma-glutamyl phosphate reductase (Q6LTX2; by sequence model)
- Photorhabdus laumondii subsp. laumondii (strain DSM 15139 / CIP 105565 / TT01) (Photorhabdus luminescens subsp. laumondii): proA, Gamma-glutamyl phosphate reductase (Q7N7B1; by sequence model)
- Picosynechococcus sp. (strain ATCC 27264 / PCC 7002 / PR-6) (Agmenellum quadruplicatum): proA, Gamma-glutamyl phosphate reductase (B1XLA4; by sequence model)
- Polaromonas naphthalenivorans (strain CJ2): proA, Gamma-glutamyl phosphate reductase (A1VTR9; by sequence model)
- Polaromonas sp. (strain JS666 / ATCC BAA-500): proA, Gamma-glutamyl phosphate reductase (Q122S5; by sequence model)
- Polynucleobacter asymbioticus (strain DSM 18221 / CIP 109841 / QLW-P1DMWA-1) (Polynucleobacter necessarius subsp. asymbioticus): proA, Gamma-glutamyl phosphate reductase (A4SVE2; by sequence model)
- Pongo abelii (Sumatran orangutan) (Pongo pygmaeus abelii): ALDH18A1, Delta-1-pyrroline-5-carboxylate synthase (Q5R4M8; by similarity)
- Prochlorococcus marinus (strain AS9601): proA, Gamma-glutamyl phosphate reductase (A2BQ71; by sequence model)
- Prochlorococcus marinus (strain MIT 9215): proA, Gamma-glutamyl phosphate reductase (A8G3V6; by sequence model)
- Prochlorococcus marinus (strain MIT 9301): proA, Gamma-glutamyl phosphate reductase (A3PBW4; by sequence model)
- Prochlorococcus marinus (strain MIT 9303): proA, Gamma-glutamyl phosphate reductase (A2CAS7; by sequence model)
- Prochlorococcus marinus (strain MIT 9312): proA, Gamma-glutamyl phosphate reductase (Q31BU4; by sequence model)
- Prochlorococcus marinus (strain MIT 9313): proA, Gamma-glutamyl phosphate reductase (Q7V8C3; by sequence model)
- Prochlorococcus marinus (strain MIT 9515): proA, Gamma-glutamyl phosphate reductase (A2BVQ3; by sequence model)
- Prochlorococcus marinus (strain NATL1A): proA, Gamma-glutamyl phosphate reductase (A2C148; by sequence model)
- Prochlorococcus marinus (strain NATL2A): proA, Gamma-glutamyl phosphate reductase (Q46LW0; by sequence model)
- Prochlorococcus marinus (strain SARG / CCMP1375 / SS120): proA, Gamma-glutamyl phosphate reductase (Q7VBM1; by sequence model)
- Prochlorococcus marinus subsp. pastoris (strain CCMP1986 / NIES-2087 / MED4): proA, Gamma-glutamyl phosphate reductase (Q7V293; by sequence model)
- Proteus mirabilis (strain HI4320): proA, Gamma-glutamyl phosphate reductase (B4EUV1; by sequence model)
- Pseudoalteromonas translucida (strain TAC 125): proA, Gamma-glutamyl phosphate reductase (Q3IEY7; by sequence model)
- Pseudomonas aeruginosa (strain ATCC 15692 / DSM 22644 / CIP 104116 / JCM 14847 / LMG 12228 / 1C / PRS 101 / PAO1): proA, Gamma-glutamyl phosphate reductase (Q9HX20; by sequence model)
